Organism: Pseudomonas fluorescens Pf-5
Source: RegPrecise 3
Regulator type: Transcription factor
Size: 1 genes in 1 operons
Method: comparative genomics reconstruction; positions are relative to the first gene's start codon

Regulated operons:
Operon COG697 (RhaT)
  Site: ATTGACAC-(1)-GTGTCAAT-(6)-TTTGACAG at -128 (score 13.7)
  COG697 (RhaT) (PFL_1866): Permease of the drug/metabolite transporter (DMT) superfamily

Regulon: PA2100 regulon
Biological process: Multidrug efflux
Regulator family: GntR/MocR
Regulator locus tag: PFL_1867
Regulog: PA2100 - Pseudomonadaceae
